Organism: Acidothermus cellulolyticus (strain ATCC 43068 / DSM 8971 / 11B)

Sub-pathway: L-valine from pyruvate
Step 3 of 4: Dihydroxy-acid dehydratase, gene ilvD (Acel_0705), UniProt A0LSR8, EC 4.2.1.9
  (2R)-2,3-dihydroxy-3-methylbutanoate => 3-methyl-2-oxobutanoate + H2O [RHEA:24809]
  (2R,3R)-2,3-dihydroxy-3-methylpentanoate => (S)-3-methyl-2-oxopentanoate + H2O [RHEA:27694]
  Cofactors: [2Fe-2S] cluster, Mg(2+)
  Evidence for the pathway: by sequence model

Pathway: L-valine biosynthesis (amino-acid biosynthesis) in Acidothermus cellulolyticus (strain ATCC 43068 / DSM 8971 / 11B).
